Kessler2025 - IL-6 and IL-22 pathway in human hepatocytes (BioModels MODEL2509100001)

Organism: Homo sapiens
Publication: PMID 40803488

IL-6 and IL-22 pathway in human hepatocytes


Species
- IL6RC_dimer_SHP2: symbol P0; initial 0; UniProt Q06124 PTPN11; UniProt P08887 IL6R; UniProt P05231 IL6; UniProt P40189 IL6ST
- IL22_IL22R1: symbol P1; initial 0; UniProt Q8N6P7 IL22RA1; UniProt Q9GZX6 IL22
- IL6R: symbol P2; initial 0; UniProt P08887 IL6R
- IL6: symbol P3; initial 0; UniProt P05231 IL6
- IL6_IL6R: symbol P4; initial 0; UniProt P08887 IL6R; UniProt P05231 IL6
- IL6ST_JAK: symbol P5; initial 0; UniProt P40189 IL6ST
- IL6RC: symbol P6; initial 0; UniProt P08887 IL6R; UniProt P05231 IL6; UniProt P40189 IL6ST
- IL6RC_dimer: symbol P7; initial 0; UniProt P08887 IL6R; UniProt P05231 IL6; UniProt P40189 IL6ST
- STAT3: symbol P8; initial 0; UniProt P40763 STAT3
- STAT1: symbol P9; initial 0; UniProt P42224 STAT1
- sIL6R: symbol P10; initial 0; UniProt P08887 IL6R
- IL6RC_dimer_STAT1: symbol P11; initial 0; UniProt P08887 IL6R; UniProt P05231 IL6; UniProt P40189 IL6ST; UniProt P42224 STAT1
- IL6_sIL6R: symbol P12; initial 0; UniProt P05231 IL6; UniProt P08887 IL6R
- IL6RC_dimer_STAT3: symbol P13; initial 0; UniProt P08887 IL6R; UniProt P05231 IL6; UniProt P40189 IL6ST; UniProt P40763 STAT3
- sgp130: symbol P14; initial 0; UniProt P40189 IL6ST
- pSTAT1: symbol P15; initial 0; UniProt P42224 STAT1
- IL6_sIL6R_sgp130: symbol P16; initial 0; UniProt P05231 IL6; UniProt P40189 IL6ST; UniProt P08887 IL6R
- pSTAT3: symbol P17; initial 0; UniProt P40763 STAT3
- pSTAT1_dimer_cytosol: symbol P18; initial 0; UniProt P42224 STAT1
- pSTAT_heterodimer_cytosol: symbol P19; initial 0; UniProt P42224 STAT1; UniProt P40763 STAT3
- pSTAT3_dimer_cytosol: symbol P20; initial 0; UniProt P40763 STAT3
- Importin: symbol P21; initial 0; UniProt P52294 KPNA1
- TwopSTAT1_Importin: symbol P22; initial 0; UniProt P42224 STAT1; UniProt P52294 KPNA1
- pSTAT1_3_Importin: symbol P23; initial 0; UniProt P42224 STAT1; UniProt P40763 STAT3; UniProt P52294 KPNA1
- TwopSTAT3_Importin: symbol P24; initial 0; UniProt P40763 STAT3; UniProt P52294 KPNA1
- pSTAT1_dimer_nucleus: symbol P25; initial 0; UniProt P42224 STAT1
- pSTAT_heterodimer_nucleus: symbol P26; initial 0; UniProt P42224 STAT1; UniProt P40763 STAT3
- pSTAT3_dimer_nucleus: symbol P27; initial 0; UniProt P40763 STAT3
- TwopSTAT1_DNA: symbol P28; initial 0; UniProt P42224 STAT1
- pSTAT1_3_DNA: symbol P29; initial 0; UniProt P42224 STAT1; UniProt P40763 STAT3; CHEBI:16991
- TwopSTAT3_DNA: symbol P30; initial 0; UniProt P40763 STAT3
- SOCS1: symbol P31; initial 0; UniProt O15524 SOCS1
- SOCS3: symbol P32; initial 0; UniProt O14543 SOCS3
- IL6RC_dimer_SOCS1: symbol P33; initial 0; UniProt P08887 IL6R; UniProt P05231 IL6; UniProt P40189 IL6ST; UniProt O15524 SOCS1
- IL6RC_dimer_SOCS3: symbol P34; initial 0; UniProt P08887 IL6R; UniProt P05231 IL6; UniProt P40189 IL6ST; UniProt O14543 SOCS3
- SHP2: symbol P35; initial 0; UniProt Q06124 PTPN11
- TwopSTAT3_DNA_inactive: symbol P36; initial 0; UniProt P40763 STAT3
- TwopSTAT1_DNA_inactive: symbol P37; initial 0; UniProt P42224 STAT1
- IL22: symbol P38; initial 0; UniProt Q9GZX6 IL22
- IL22RC: symbol P39; initial 0; UniProt Q9GZX6 IL22; UniProt Q8N6P7 IL22RA1; UniProt Q08334 IL10RB
- IL22R1: symbol P40; initial 0; UniProt Q8N6P7 IL22RA1
- IL10R2: symbol P41; initial 0; UniProt Q08334 IL10RB
- IL22RC_STAT3: symbol P42; initial 0; UniProt Q08334 IL10RB; UniProt Q8N6P7 IL22RA1; UniProt Q9GZX6 IL22; UniProt P40763 STAT3
- IL22RC_STAT1: symbol P43; initial 0; UniProt Q08334 IL10RB; UniProt Q8N6P7 IL22RA1; UniProt Q9GZX6 IL22; UniProt P42224 STAT1
- IL22RC_SOCS3: symbol P44; initial 0; UniProt Q08334 IL10RB; UniProt Q8N6P7 IL22RA1; UniProt Q9GZX6 IL22; UniProt O14543 SOCS3
- IL22RC_SOCS1: symbol P45; initial 0; UniProt Q08334 IL10RB; UniProt Q8N6P7 IL22RA1; UniProt Q9GZX6 IL22; UniProt O15524 SOCS1
- IL22BP: symbol P46; initial 0; UniProt Q969J5 IL22RA2
- IL22_IL22BP: symbol P47; initial 0; UniProt Q969J5 IL22RA2; UniProt Q9GZX6 IL22

Reactions
1. SHP2_IL6RC_dimer_binding (inhibition): SHP2 + IL6RC_dimer => IL6RC_dimer_SHP2
   Reactome R-HSA-1112708.4
2. SHP2_IL6RC_dimer_dissociation (dissociation): IL6RC_dimer_SHP2 => IL6RC_dimer + SHP2
3. produce_IL6: (nothing) => IL6
4. IL6_receptor_binding (non-covalent binding): IL6R + IL6 => IL6_IL6R
   Reactome R-HSA-1067667.4
5. produce_IL6R: (nothing) => IL6R
6. produce_IL6ST_JAK: (nothing) => IL6ST_JAK
7. produce_SHP2: (nothing) => SHP2
8. produce_Importin: (nothing) => Importin
9. IL6_IL6R_IL6ST_JAK_binding (protein complex formation): IL6_IL6R + IL6ST_JAK => IL6RC
   Reactome R-HSA-1067688.5
10. Octamer_assembly (protein complex formation): 2 IL6RC => IL6RC_dimer
   Reactome R-HSA-1067659.4
11. IL6_IL6R_dissociation (dissociation): IL6_IL6R => IL6 + IL6R
12. IL6RC_dissociation (dissociation): IL6RC => IL6_IL6R + IL6ST_JAK
13. Octamer_dissociation (dissociation): IL6RC_dimer => 2 IL6RC
14. STAT1_IL6RC_binding (non-covalent binding): IL6RC_dimer + STAT1 => IL6RC_dimer_STAT1
   Reactome R-HSA-1112565.4
15. STAT3_IL6RC_binding (non-covalent binding): STAT3 + IL6RC_dimer => IL6RC_dimer_STAT3
   Reactome R-HSA-1112565.4
16. pSTAT1_release_IL6RC (phosphorylation): IL6RC_dimer_STAT1 => pSTAT1 + IL6RC_dimer
   Reactome R-HSA-1112602.6
17. pSTAT3_release_IL6RC (phosphorylation): IL6RC_dimer_STAT3 => pSTAT3 + IL6RC_dimer
   Reactome R-HSA-1112602.6
18. pSTAT1_dimer_formation (protein complex formation): 2 pSTAT1 => pSTAT1_dimer_cytosol
   Reactome R-HSA-1112538.3
19. pSTAT_heterodimer_formation (protein complex formation): pSTAT3 + pSTAT1 => pSTAT_heterodimer_cytosol
   Reactome R-HSA-1112538.3
20. pSTAT3_dimer_formation (protein complex formation): 2 pSTAT3 => pSTAT3_dimer_cytosol
   Reactome R-HSA-1112538.3
21. Importin_binds_pSTAT1_dimer (non-covalent binding): Importin + pSTAT1_dimer_cytosol => TwopSTAT1_Importin
   GO:0061676
22. Importin_binds_pSTAT_heterodimer (non-covalent binding): Importin + pSTAT_heterodimer_cytosol => pSTAT1_3_Importin
   GO:0061676
23. Importin_binds_pSTAT3_dimer (non-covalent binding): Importin + pSTAT3_dimer_cytosol => TwopSTAT3_Importin
   GO:0061676
24. TwopSTAT1_to_nucleus: TwopSTAT1_Importin => pSTAT1_dimer_nucleus + Importin
   Reactome R-HSA-1112587.4
25. pSTAT1_3_to_nucleus: pSTAT1_3_Importin => pSTAT_heterodimer_nucleus + Importin
   Reactome R-HSA-1112587.4
26. TwopSTAT3_to_nucleus: TwopSTAT3_Importin => pSTAT3_dimer_nucleus + Importin
   Reactome R-HSA-1112587.4
27. TwopSTAT1_DNA_binding (non-covalent binding): pSTAT1_dimer_nucleus => TwopSTAT1_DNA
   GO:0003700
28. pSTAT1_3_DNA_binding (non-covalent binding): pSTAT_heterodimer_nucleus => pSTAT1_3_DNA
   GO:0003700
29. TwopSTAT3_DNA_binding (non-covalent binding): pSTAT3_dimer_nucleus => TwopSTAT3_DNA
   GO:0003700
30. TwopSTAT1_unbinds_DNA (dissociation): TwopSTAT1_DNA => 2 STAT1
31. pSTAT1_3_unbinds_DNA (dissociation): pSTAT1_3_DNA => STAT1 + STAT3
32. TwopSTAT3_unbinds_DNA (dissociation): TwopSTAT3_DNA => 2 STAT3
33. SOCS1_production: TwopSTAT1_DNA => SOCS1 + TwopSTAT1_DNA_inactive
   GO:0010467
34. SOCS3_production: TwopSTAT3_DNA => SOCS3 + TwopSTAT3_DNA_inactive
   GO:0010467
35. SOCS3_decomposition: SOCS3 => (nothing)
36. SOCS1_decomposition: SOCS1 => (nothing)
37. SOCS1_IL6RC_binding (non-covalent binding): SOCS1 + IL6RC_dimer => IL6RC_dimer_SOCS1
   GO:0097678
38. SOCS3_IL6RC_binding (non-covalent binding): SOCS3 + IL6RC_dimer => IL6RC_dimer_SOCS3
   Reactome R-HSA-1112755.4
39. SOCS3_IL6RC_dissociation (dissociation): IL6RC_dimer_SOCS3 => IL6RC_dimer + SOCS3
40. SOCS1_IL6RC_dissociation (dissociation): IL6RC_dimer_SOCS1 => IL6RC_dimer + SOCS1
41. produce_STAT3: (nothing) => STAT3
42. produce_STAT1: (nothing) => STAT1
43. recover_2pSTAT3_DNA: TwopSTAT3_DNA_inactive => TwopSTAT3_DNA
44. recover_2pSTAT1_DNA: TwopSTAT1_DNA_inactive => TwopSTAT1_DNA
45. remove_IL6: IL6 => (nothing)
46. remove_IL6R: IL6R => (nothing)
47. remove_IL6ST_JAK: IL6ST_JAK => (nothing)
48. remove_STAT3: STAT3 => (nothing)
49. remove_STAT1: STAT1 => (nothing)
50. remove_SHP2: SHP2 => (nothing)
51. remove_Importin: Importin => (nothing)
52. IL22_receptor_binding (non-covalent binding): IL22 + IL22R1 => IL22_IL22R1
   GO:0042018
53. IL22_IL22R1_dissociation (dissociation): IL22_IL22R1 => IL22R1 + IL22
54. IL22_receptor_complex_formation (protein complex formation): IL22_IL22R1 + IL10R2 => IL22RC
   GO:0042018
55. IL22RC_dissociation (dissociation): IL22RC => IL22_IL22R1 + IL10R2
56. STAT1_IL22RC_binding (non-covalent binding): IL22RC + STAT1 => IL22RC_STAT1
   GO:0005102
57. STAT3_IL22RC_binding (non-covalent binding): IL22RC + STAT3 => IL22RC_STAT3
   GO:0005102
58. pSTAT1_release_IL22RC (phosphorylation): IL22RC_STAT1 => IL22RC + pSTAT1
   GO:0007260
59. pSTAT3_release_IL22RC (phosphorylation): IL22RC_STAT3 => IL22RC + pSTAT3
   GO:0007260
60. SOCS1_IL22RC_binding (non-covalent binding): IL22RC + SOCS1 => IL22RC_SOCS1
   GO:0097678
61. SOCS3_IL22RC_binding (non-covalent binding): IL22RC + SOCS3 => IL22RC_SOCS3
   GO:0097678
62. IL22BP_binding (inhibition): IL22BP + IL22 => IL22_IL22BP
   GO:0042017
63. SOCS3_IL22RC_dissociation (dissociation): IL22RC_SOCS3 => SOCS3 + IL22RC
64. SOCS1_IL22RC_dissociation (dissociation): IL22RC_SOCS1 => SOCS1 + IL22RC
65. IL22_IL22BP_dissociation (dissociation): IL22_IL22BP => IL22BP + IL22
66. produce_IL22R1: (nothing) => IL22R1
67. remove_IL22R1: IL22R1 => (nothing)
68. produce_IL22: (nothing) => IL22
69. remove_IL22: IL22 => (nothing)
70. produce_IL22BP: (nothing) => IL22BP
71. remove_IL22BP: IL22BP => (nothing)
72. produce_IL10R2: (nothing) => IL10R2
73. remove_IL10R2: IL10R2 => (nothing)
74. remove_sIL6R: sIL6R => (nothing)
75. produce_sgp130: (nothing) => sgp130
76. remove_sgp130: sgp130 => (nothing)
77. produce_sIL6R: (nothing) => sIL6R
78. IL6_sIL6R_binding (non-covalent binding): sIL6R + IL6 => IL6_sIL6R
   Reactome R-HSA-1067640.3
79. IL6_sIL6R_sgp130_binding (inhibition): IL6_sIL6R + sgp130 => IL6_sIL6R_sgp130
   Reactome R-HSA-1067676.4
80. IL6_sIL6R_sgp130_dissociation (dissociation): IL6_sIL6R_sgp130 => sgp130 + IL6_sIL6R
81. IL6_sIL6R_dissociation (dissociation): IL6_sIL6R => sIL6R + IL6